MicroRNAs in B-cells: from normal differentiation to treatment of malignancies
MicroRNAs in B-cells: from normal differentiation to treatment of malignancies. Sara Correia Marques, et al. Oncotarget. 2015 Jan;6(1):7-25. PMC4381575, F1

The synthesis of miRNAs via the canonical pathway starts with transcription of miRNA genes by RNA polymerase II, which results in primary-miRNAs. These are processed by Drosha and DiGeorge syndrome critical region gene 8 (DGCR8), generating precursor-miRNAs which are transported to the cytoplasm by Exportin 5 and cleaved by Dicer and TAR RNA-binding protein (TRBP). The resulting duplex is separated, generating mature miRNAs. MiRNAs can also arise from splicing through the non-canonical pathway. The designation of miRNAs includes the term “miR” preceding a number attributed sequentially. Similar sequences can have the same number but a different suffix (number or letter). Letters defining the species are added as prefixes, such as hsa for Homo sapiens. Additionally, they can be designated miR-#-3p or miR-#-5p depending on which arm of the precursor structure the leading strand is located [].
